Anatomical and pharmacological properties of the 5-HT2A receptors in the brain
Central serotonin-2A (5-HT2A) receptor dysfunction in depression and epilepsy: the missing link?. Bruno P. Guiard, et al. Front Pharmacol. 2015;6:46. PMC4362472, FIGURE 1

Anatomical and pharmacological properties of the 5-HT2A receptors in the brain. (A) 5-HT2A receptors (5-HT2A-Rs) are located in brain regions involved in emotionality and epilepsy. (B) Interactions between 5-HT2A-Rs and beta-arrestin 2. According to the nature of the 5-HT2A-Rs agonist (endogenous/exogenous), 5-HT2A-Rs-mediated signaling may recruit beta-arrestin2-dependant or -independent pathways (signaling phases). Such a beta-arrestin2 is also involved in the down regulation/internalization of the 5-HT2A-Rs (arresting phase). (C) Dimerization of the 5-HT2A-Rs with GPCRs is necessary to activate signaling pathway.
